Proclavaminic acid
KEGG compound C06658
Also called: Proclavaminate

Properties:
- Formula: C8H14N2O4
- Exact mass: 202.0954
- Mol weight: 202.21

Reactions:
- Guanidinoproclavaminic acid + H2O <=> Proclavaminic acid + Urea (R05357, EC 3.5.3.22)
- Proclavaminic acid + Oxygen + 2-Oxoglutarate <=> Dihydroclavaminic acid + CO2 + Succinate + H2O (R05468, EC 1.14.11.21)

Pathways:
- Clavulanic acid biosynthesis (map00331)
- Metabolic pathways (map01100)
- Biosynthesis of secondary metabolites (map01110)

Modules:
- Clavaminate biosynthesis, arginine + glyceraldehyde-3P => clavaminate (M00674)

Cross-references:
- CAS: 112240-59-2
- PubChem: 8883
- ChEBI: 15425
- PDB-CCD: PCV[PDBj]
- J-GLOBAL: J370.816K
